Target: acylaminoacyl-peptide hydrolase
Class: enzyme
Family: S9: Prolyl oligopeptidase
Genes: human APEH; mouse Apeh; rat Apeh

Ligands:
- ARI-3099 (inhibitor, inhibition; pIC50 7.0; human; PMID 24997602)